# MAPK8 (mitogen-activated protein kinase 8)

Organism: Bos taurus
Source: PhosphoSitePlus kinase-substrate dataset
Notation: residue and position, then seven residues on each side, with modifiable residues in lower case

Substrates (1):
- SMAD2 (SMAD family member 2): S245 NQSMDTGsPAELsPT (in vivo, human kinase); S255 ELsPTTLsPVNHSLD (in vivo, human kinase)
